# References for The General Secretory Pathway (Sec) Family (TC 3.A.5)

Agarraberes, F.A. and J.F. Dice. (2001). Protein translocation across membranes. Biochim. Biophys. Acta 1513: 1-24.
Albers, S.V., Z. Szabó, and A.J. Driessen. (2006). Protein secretion in the Archaea: multiple paths towards a unique cell surface. Nat. Rev. Microbiol. 4: 537-547.
Annaert, W.G., B. Becker, U. Kistner, M. Reth, and R. Jahn. (1997). Export of cellubrevin from the endoplasmic reticulum is controlled by BAP31. J. Cell Biol. 139: 1397-1410.
Antonoaea, R., M. Fürst, K. Nishiyama, and M. Müller. (2008). The periplasmic chaperone PpiD interacts with secretory proteins exiting from the SecYEG translocon. Biochemistry 47: 5649-5656.
Asai, T., Y. Shinoda, T. Nohara, T. Yoshihisa, and T. Endo. (1999). Sec-dependent pathway and ΔpH-dependent pathway do not share a common translocation pore in thylakoidal protein transport. J. Biol. Chem. 274: 20075-20078.
Ast, T., G. Cohen, and M. Schuldiner. (2013). A network of cytosolic factors targets SRP-independent proteins to the endoplasmic reticulum. Cell 152: 1134-1145.
Azad, A.K., M.A. Jahan, M.M. Hasan, T. Ishikawa, Y. Sawa, and H. Shibata. (2011). Molecular cloning and sequence and 3D models analysis of the Sec61α subunit of protein translocation complex from Penicillium ochrochloron. BMB Rep 44: 719-724.
Bai, L. and H. Li. (2023). Structural insights into the membrane chaperones for multi-pass membrane protein biogenesis. Curr. Opin. Struct. Biol. 79: 102563.
Banerjee, T., Z. Zheng, J. Abolafia, S. Harper, and D.B. Oliver. (2017). The SecA protein deeply penetrates into the SecYEG channel during insertion, contacting most channel transmembrane helices and periplasmic regions. J. Biol. Chem. [Epub: Ahead of Print]
Bange, G., G. Petzold, K. Wild, R.O. Parlitz, and I. Sinning. (2007). The crystal structure of the third signal-recognition particle GTPase FlhF reveals a homodimer with bound GTP. Proc. Natl. Acad. Sci. USA 104: 13621-13625.
Bañó-Polo, M., C. Baeza-Delgado, S. Tamborero, A. Hazel, B. Grau, I. Nilsson, P. Whitley, J.C. Gumbart, G. von Heijne, and I. Mingarro. (2018). Transmembrane but not soluble helices fold inside the ribosome tunnel. Nat Commun 9: 5246.
Basu, S., S.S. Assaf, F. Teheux, M. Rooman, and F. Pucci. (2021). BRANEart: Identify Stability Strength and Weakness Regions in Membrane Proteins. Front Bioinform 1: 742843.
Batey, R.T., R.P. Rambo, L. Lucast, B. Rha, and J.A. Doudna. (2000). Crystal structure of the ribonucleoprotein core of the signal recognition particle. Science 287: 1232-1239.
Bensing, B.A. and P.M. Sullam. (2002). An accessory sec locus of Streptococcus gordonii is required for export of the surface protein GspB and for normal levels of binding to human platelets. Mol. Microbiol. 44: 1081-1094.
Bensing, B.A. and P.M. Sullam. (2010). Transport of preproteins by the accessory Sec system requires a specific domain adjacent to the signal peptide. J. Bacteriol. 192: 4223-4232.
Bensing, B.A., B.W. Gibson, and P.M. Sullam. (2004). The Streptococcus gordonii platelet binding protein GspB undergoes glycosylation independently of export. J. Bacteriol. 186: 638-645.
Bensing, B.A., I.R. Siboo, and P.M. Sullam. (2007). Glycine residues in the hydrophobic core of the GspB signal sequence route export toward the accessory Sec pathway. J. Bacteriol. 189: 3846-3854.
Bischoff, L., S. Wickles, O. Berninghausen, E.O. van der Sluis, and R. Beckmann. (2014). Visualization of a polytopic membrane protein during SecY-mediated membrane insertion. Nat Commun 5: 4103.
Bitter, W., M. Koster, M. Latijnhouwers, H. de Cock, and J. Tommassen. (1998). Formation of oligomeric rings by XcpQ and PilQ, which are involved in protein transport across the outer membrane of Pseudomonas aeruginosa. Mol. Microbiol. 27: 209-219.
Braig, D., M. Mircheva, I. Sachelaru, E.O. van der Sluis, L. Sturm, R. Beckmann, and H.G. Koch. (2011). Signal sequence-independent SRP-SR complex formation at the membrane suggests an alternative targeting pathway within the SRP cycle. Mol. Biol. Cell 22: 2309-2323.
Cao, T.B. and M.H. Saier, Jr. (2003). The general protein secretory pathway: phylogenetic analyses leading to evolutionary conclusions. Biochim. Biophys. Acta. 1609: 115-125.
Carlsson, F., M. Stålhammar-Carlemalm, K. Flärdh, C. Sandin, E. Carlemalm, and G. Lindahl. (2006). Signal sequence directs localized secretion of bacterial surface proteins. Nature 442: 943-946.
Chartron, J.W., K.C. Hunt, and J. Frydman. (2016). Cotranslational signal-independent SRP preloading during membrane targeting. Nature 536: 224-228.
Collinson, I., C. Breyton, F. Duong, C. Tziatzios, D. Schubert, E. Or, T. Rapoport, and W. Kühlbrandt. (2001). Projection structure and oligomeric properties of a bacterial core protein translocase. EMBO J. 20: 2462-2471.
Cooper, D.B., V. Smith, J.M. Crane, H.C. Roth, A.A. Lilly, and L.L. Randall. (2008). SecA, the motor of the secretion machine, binds diverse partners on one interactive surface. J Mol Biol 382: 74-87.
Corey, R.A., E. Pyle, W.J. Allen, D.W. Watkins, M. Casiraghi, B. Miroux, I. Arechaga, A. Politis, and I. Collinson. (2018). Specific cardiolipin-SecY interactions are required for proton-motive force stimulation of protein secretion. Proc. Natl. Acad. Sci. USA 115: 7967-7972.
Cristóbal, S., P. Scotti, J. Luirink, G. von Heijne, and J.W. de Gier. (1999). The signal recognition particle-targeting pathway does not necessarily deliver proteins to the Sec-translocase in Escherichia coli. J. Biol. Chem. 274: 20068-20070.
Dalbey, R.E., P. Wang, and A. Kuhn. (2011). Assembly of bacterial inner membrane proteins. Annu. Rev. Biochem. 80: 161-187.
Dalbey, R.E., P. Wang, and J.M. van Dijl. (2012). Membrane proteases in the bacterial protein secretion and quality control pathway. Microbiol. Mol. Biol. Rev. 76: 311-330.
De Geyter, J., D. Smets, S. Karamanou, and A. Economou. (2019). Inner Membrane Translocases and Insertases. Subcell Biochem 92: 337-366.
de Leeuw, E., D. Poland, O. Mol, I. Sinning, C.M. ten Hagen-Jongman, B. Oudega, and J. Luirink. (1997). Membrane association of FtsY, the E. coli SRP receptor. FEBS Lett. 416: 225-229.
Devaraneni, P.K., B. Conti, Y. Matsumura, Z. Yang, A.E. Johnson, and W.R. Skach. (2011). Stepwise Insertion and Inversion of a Type II Signal Anchor Sequence in the Ribosome-Sec61 Translocon Complex. Cell 146: 134-147.
Deville, K., V.A. Gold, A. Robson, S. Whitehouse, R.B. Sessions, S.A. Baldwin, S.E. Radford, and I. Collinson. (2011). The oligomeric state and arrangement of the active bacterial translocon. J. Biol. Chem. 286: 4659-4669.
Doeven, M.K., G. van den Bogaart, V. Krasnikov, and B. Poolman. (2008). Probing receptor-translocator interactions in the oligopeptide ABC transporter by fluorescence correlation spectroscopy. Biophys. J. 94: 3956-3965.
Driessen, A.J.M. (1992). Bacterial protein translocation: kinetic and thermodynamic role of ATP and the protonmotive force. Trends Biochem. Sci. 17: 219-223.
Driessen, A.J.M. (1994). How proteins cross the bacterial cytoplasmic membrane. J. Membr. Biol. 142: 145-159.
Dünschede, B., T. Bals, S. Funke, and D. Schünemann. (2011). Interaction studies between the chloroplast signal recognition particle subunit cpSRP43 and the full-length translocase Alb3 reveal a membrane-embedded binding region in Alb3 protein. J. Biol. Chem. 286: 35187-35195.
Duong, F. (2007). Fraternal twins. Nature 446: 741-743.
Economou, A. (2002). Bacterial secretome: the assembly manual and operating instructions. Mol. Membrane Biol. 19: 159-169.
Economou, A. (1998). Bacterial preprotein translocase: mechanism and conformational dynamics of a processive enzyme. Mol. Microbiol. 27: 511-518.
Economou, A. (1999). Following the leader: bacterial protein export through the Sec pathway. Trends Microbiol. 7: 315-320.
Egea, P.F. and R.M. Stroud. (2010). Lateral opening of a translocon upon entry of protein suggests the mechanism of insertion into membranes. Proc. Natl. Acad. Sci. USA 107: 17182-17187.
Egea, P.F., S. Shan, J. Napetschnig, D.F. Savage, P. Walter, and R.M. Stroud. (2004). Substrate twinning activates the signal recognition particle and its receptor. Nature 427: 215-21.
Erlandson, K.J., E. Or, A.R. Osborne, and T.A. Rapoport. (2008). Analysis of polypeptide movement in the SecY channel during SecA-mediated protein translocation. J. Biol. Chem. 283: 15709-15715.
Fekkes, P. and A.J.M. Driessen. (1999). Protein targeting to the bacterial cytoplasmic membrane. Microbiol. Mol. Biol. Rev. 63: 161-173.
Feldheim, D. and R. Schekman. (1994). Sec72p contributes to the selective recognition of signal peptides by the secretory polypeptide translocation complex. J. Cell Biol. 126: 935-943.
Feng, J., P. Martin-Baniandres, M.J. Booth, G. Veggiani, M. Howarth, H. Bayley, and D. Rodriguez-Larrea. (2020). Transmembrane protein rotaxanes reveal kinetic traps in the refolding of translocated substrates. Commun Biol 3: 159.
Fontaine, F., R.T. Fuchs, and G. Storz. (2011). Membrane localization of small proteins in Escherichia coli. J. Biol. Chem. 286: 32464-32474.
Fürst, M., Y. Zhou, J. Merfort, and M. Müller. (2017). Involvement of PpiD in sec-dependent protein translocation. Biochim. Biophys. Acta. [Epub: Ahead of Print]
Furukawa, A., K. Yoshikaie, T. Mori, H. Mori, Y.V. Morimoto, Y. Sugano, S. Iwaki, T. Minamino, Y. Sugita, Y. Tanaka, and T. Tsukazaki. (2017). Tunnel Formation Inferred from the I-Form Structures of the Proton-Driven Protein Secretion Motor SecDF. Cell Rep 19: 895-901.
Gao, J. and Y.W. Zhang. (2024). The Pathway of a Transmembrane Helix Insertion into the Membrane Assisted by Sec61α Channel. Langmuir 40: 16454-16462.
Ge, Y., A. Draycheva, T. Bornemann, M.V. Rodnina, and W. Wintermeyer. (2014). Lateral opening of the bacterial translocon on ribosome binding and signal peptide insertion. Nat Commun 5: 5263.
Geller, B.L. (1991). Energy requirements for protein translocation across the Escherichia coli inner membrane. Mol. Microbiol. 5: 2093-2098.
Gemmer, M., M.L. Chaillet, J. van Loenhout, R. Cuevas Arenas, D. Vismpas, M. Gröllers-Mulderij, F.A. Koh, P. Albanese, R.A. Scheltema, S.C. Howes, A. Kotecha, J. Fedry, and F. Förster. (2023). Visualization of translation and protein biogenesis at the ER membrane. Nature 614: 160-167.
Gérard, S.F., B.S. Hall, A.M. Zaki, K.A. Corfield, P.U. Mayerhofer, C. Costa, D.K. Whelligan, P.C. Biggin, R.E. Simmonds, and M.K. Higgins. (2020). Structure of the Inhibited State of the Sec Translocon. Mol. Cell 79: 406-415.e7.
Gibbons, H.S., F. Wolschendorf, M. Abshire, M. Niederweis, and M. Braunstein. (2007). Identification of two Mycobacterium smegmatis lipoproteins exported by a SecA2-dependent pathway. J. Bacteriol. 189: 5090-5100.
Gogala, M., T. Becker, B. Beatrix, J.P. Armache, C. Barrio-Garcia, O. Berninghausen, and R. Beckmann. (2014). Structures of the Sec61 complex engaged in nascent peptide translocation or membrane insertion. Nature 506: 107-110.
Götzke, H., I. Palombo, C. Muheim, E. Perrody, P. Genevaux, R. Kudva, M. Müller, and D.O. Daley. (2014). YfgM is an ancillary subunit of the SecYEG translocon in Escherichia coli. J. Biol. Chem. 289: 19089-19097.
Gouridis, G., S. Karamanou, I. Gelis, C.G. Kalodimos, and A. Economou. (2009). Signal peptides are allosteric activators of the protein translocase. Nature 462: 363-367.
Grotwinkel, J.T., K. Wild, B. Segnitz, and I. Sinning. (2014). SRP RNA remodeling by SRP68 explains its role in protein translocation. Science 344: 101-104.
Guna, A. and R.S. Hegde. (2018). Transmembrane Domain Recognition during Membrane Protein Biogenesis and Quality Control. Curr. Biol. 28: R498-R511.
Gupta, R., D. Toptygin, and C.M. Kaiser. (2021). Synchronized Real-time Measurement of Sec-mediated Protein Translocation. Bio Protoc 11: e4129.
Gupta, S., M. Roy, and A. Ghosh. (2017). The Archaeal Signal Recognition Particle: Present Understanding and Future Perspective. Curr. Microbiol. 74: 284-297.
Hessa, T., H. Kim, K. Bihlmaier, C. Lundin, J. Boekel, H. Andersson, I. Nilsson, S.H. White, and G. von Heijne. (2005). Recognition of transmembrane helices by the endoplasmic reticulum translocon. Nature 433: 377-381.
Hessa, T., N.M. Meindl-Beinker, A. Bernsel, H. Kim, Y. Sato, M. Lerch-Bader, I. Nilsson, S.H. White, and G. von Heijne. (2007). Molecular code for transmembrane-helix recognition by the Sec61 translocon. Nature 450: 1026-1030.
Hsieh, Y.H., H. Zhang, H. Wang, H. Yang, C. Jiang, S.F. Sui, and P.C. Tai. (2013). Reconstitution of functionally efficient SecA-dependent protein-conducting channels: transformation of low-affinity SecA-liposome channels to high-affinity SecA-SecYEG-SecDF·YajC channels. Biochem. Biophys. Res. Commun. 431: 388-392.
Ismail N., Hedman R., Schiller N. and von Heijne G. (2012). A biphasic pulling force acts on transmembrane helices during translocon-mediated membrane integration. Nat Struct Mol Biol. 19(10):1018-22.
Ito, K. (1992). SecY and integral membrane components of the Escherichia coli protein translocation system. Mol. Microbiol. 6: 2423-2428.
Itskanov, S. and E. Park. (2019). Structure of the posttranslational Sec protein-translocation channel complex from yeast. Science 363: 84-87.
Itskanov, S. and E. Park. (2022). Mechanism of Protein Translocation by the Sec61 Translocon Complex. Cold Spring Harb Perspect Biol. [Epub: Ahead of Print]
Janda CY., Li J., Oubridge C., Hernandez H., Robinson CV. and Nagai K. (2010). Recognition of a signal peptide by the signal recognition particle. Nature. 465(7297):507-10.
Jian, T., Q. Su, Y. Liu, H.K. Seoh, J.E. Houghton, P.C. Tai, and X. Huang. (2023). Structure-Based Virtual Screening of Helicobacter pylori SecA Inhibitors. IEEE Trans Nanobioscience PP:. [Epub: Ahead of Print]
Johnson, A.E. and M.A. van Waes. (1999). The translocon: a dynamic gateway to the ER membrane. Annu. Rev. Cell Dev. Biol. 15: 799-842.
Johnson, A.E. and N.G. Haigh. (2000). The ER translocon and retrotranslocation: is the shift into reverse manual or automatic? Cell 102: 709-712.
Jones, A.M., P. Virtanen, D. Hammarlöf, W.J. Allen, I. Collinson, C.S. Hayes, D.A. Low, and S. Koskiniemi. (2021). Genetic Evidence for SecY Translocon-Mediated Import of Two Contact-Dependent Growth Inhibition (CDI) Toxins. mBio 12:.
Jung, M. and R. Zimmermann. (2023). Quantitative Mass Spectrometry Characterizes Client Spectra of Components for Targeting of Membrane Proteins to and Their Insertion into the Membrane of the Human ER. Int J Mol Sci 24:.
Jung, S.J., M. Yun, C. Yim, S. Hong, W.K. Huh, and H. Kim. (2022). Expression level of Sec62 modulates membrane insertion of marginally hydrophobic segments. Biochim. Biophys. Acta. Biomembr 1864: 184051.
Kater, L., B. Frieg, O. Berninghausen, H. Gohlke, R. Beckmann, and A. Kedrov. (2019). Partially inserted nascent chain unzips the lateral gate of the Sec translocon. EMBO Rep 20: e48191.
Kawamala, B.K. and R. Abrol. (2022). Three-stage model of helical membrane protein folding: Role of membrane-water interface as the intermediate stage vestibule for TM helices during their in membrano assembly. Biochem. Biophys. Res. Commun. 624: 1-7.
Kedrov, A., I. Kusters, V.V. Krasnikov, and A.J. Driessen. (2011). A single copy of SecYEG is sufficient for preprotein translocation. EMBO. J. 30: 4387-4397.
Kida, Y. and M. Sakaguchi. (2018). Interaction mapping of the Sec61 translocon identifies two Sec61α regions interacting with hydrophobic segments in translocating chains. J. Biol. Chem. [Epub: Ahead of Print]
Kida, Y., F. Morimoto, and M. Sakaguchi. (2007). Two translocating hydrophilic segments of a nascent chain span the ER membrane during multispanning protein topogenesis. J. Cell Biol. 179: 1441-1452.
Kim, N., T.H. Kim, C. Kim, J.E. Lee, M.G. Kang, S. Shin, M. Jung, J.S. Kim, J.Y. Mun, H.W. Rhee, S.Y. Park, Y. Shin, and J.Y. Yoo. (2023). Intrinsically disordered region-mediated condensation of IFN-inducible SCOTIN/SHISA-5 inhibits ER-to-Golgi vesicle transport. Dev Cell 58: 1950-1966.e8.
Koch, H.-G., T. Hengelage, C. Neumann-Haefelin, J. McFarlane, H.K. Hoffsschulte, K.-L. Schimz, B. Mechler, and M. Müller. (1999). In vitro studies with purified components reveal signal recognition particle (SRP) and SecA/SecB as constituents of two independent protein-targeting pathways of Escherichia coli. Mol. Biol. Cell 10: 2163-2173.
Koster, M., W. Bitter, and J. Tommassen. (2000). Protein secretion mechanisms in Gram-negative bacteria. Int. J. Med. Microbiol. 290: 325-331.
Kudva, R., K. Denks, P. Kuhn, A. Vogt, M. Müller, and H.G. Koch. (2013). Protein translocation across the inner membrane of Gram-negative bacteria: the Sec and Tat dependent protein transport pathways. Res. Microbiol. 164: 505-534.
Lewis, A.J.O. and R.S. Hegde. (2021). A unified evolutionary origin for the ubiquitous protein transporters SecY and YidC. BMC Biol 19: 266.
Lewis, A.J.O., F. Zhong, R.J. Keenan, and R.S. Hegde. (2024). Structural analysis of the dynamic ribosome-translocon complex. Elife 13:.
Lilley, B.N. and H.L. Ploegh. (2004). A membrane protein required for dislocation of misfolded proteins from the ER. Nature 429: 834-840.
Linxweiler, M. and C.S.L. Müller. (2022). Role of the SEC62 gene in dermato-oncology - impact on tumor cell biology, prognostication, and personalized therapy management. J Dtsch Dermatol Ges 20: 1187-1199.
Lory, S. (1992). Determinants of extracellular protein secretion in Gram-negative bacteria. J. Bacteriol. 174: 3423-3428.
Lycklama A Nijeholt JA., Bulacu M., Marrink SJ. and Driessen AJ. (2010). Immobilization of the plug domain inside the SecY channel allows unrestricted protein translocation. J Biol Chem. 285(31):23747-54.
MacFarlane, J. and M. Müller. (1995). The functional integration of a polytopic membrane protein of Escherichia coli is dependent on the bacterial signal-recognition particle. Eur. J. Biochem. 233: 766-771.
Maillard, A.P., S. Lalani, F. Silva, D. Belin, and F. Duong. (2007). Deregulation of the SecYEG translocation channel upon removal of the plug domain. J. Biol. Chem. 282: 1281-1287.
Mandon, E.C., C. Butova, A. Lachapelle, and R. Gilmore. (2018). Conserved motifs on the cytoplasmic face of the protein translocation channel are critical for the transition between resting and active conformations. J. Biol. Chem. [Epub: Ahead of Print]
Manting, E.H. and A.J.M. Driessen. (2000). Escherichia coli translocase: the unravelling of a molecular machine. Mol. Microbiol. 37: 226-238.
Manting, E.H., C. Van Der Does, H. Remigy, A. Engel, and A.J. Driessen. (2000). SecYEG assembles into a tetramer to form the active protein translocation channel. EMBO J. 19: 852-861.
Matlack, K.E.S., B. Misselwitz, K. Plath, and T.A. Rapoport. (1999). BiP acts as a molecular ratchet during posttranslational transport of prepro-α factor across the ER membrane. Cell 97: 553-564.
Mazzantini, D., F. Celandroni, S. Salvetti, S.A. Gueye, A. Lupetti, S. Senesi, and E. Ghelardi. (2016). FlhF Is Required for Swarming Motility and Full Pathogenicity of Bacillus cereus. Front Microbiol 7: 1644.
McAvoy, C., A. Siegel, S. Piszkiewicz, E. Miaou, M. Yu, T. Nguyen, A. Moradian, M.J. Sweredoski, S. Hess, and S.O. Shan. (2018). Two Distinct Sites of client protein interaction with the chaperone cpSRP43. J. Biol. Chem. [Epub: Ahead of Print]
Ménétret, J.F., J. Schaletzky, W.M. Clemons Jr., A.R. Osborne, S.S. Skånland, C. Denison, S.P. Gygi, D.S. Kirkpatrick, E. Park, S.J. Ludtke, T.A. Rapoport, and C.W. Akey. (2007). Ribosome binding of a single copy of the SecY complex: implications for protein translocation. Mol. Cell. 28(6):1083-1092.
Mercier, E., W. Wintermeyer, and M.V. Rodnina. (2020). Co-translational insertion and topogenesis of bacterial membrane proteins monitored in real time. EMBO. J. e104054. [Epub: Ahead of Print]
Mercier, E., X. Wang, M. Maiti, W. Wintermeyer, and M.V. Rodnina. (2021). Lateral gate dynamics of the bacterial translocon during cotranslational membrane protein insertion. Proc. Natl. Acad. Sci. USA 118:.
Meyer, T.H., J.F. Ménétret, R. Breitling, K.R. Miller, C.W. Akey, and T.A. Rapoport. (1999). The bacterial SecY/E translocation complex forms channel-like structures similar to those of the eukaryotic Sec61p complex. J. Mol. Biol. 285: 1789-1800.
Misselwitz, B., O. Staeck, and T.A. Rapoport. (1998). J proteins catalytically activate Hsp70 molecules to trap a wide range of peptide sequences. Mol. Cell. 2: 593-603.
Mitra, K., C. Schaffitzel, T. Shaikh, F. Tama, S. Jenni, C.L. Brooks, 3rd, N. Ban, and J. Frank. (2005). Structure of the E. coli protein-conducting channel bound to a translating ribosome. Nature 438: 299-300.
Miyazaki, R., M. Ai, N. Tanaka, T. Suzuki, N. Dhomae, T. Tsukazaki, Y. Akiyama, and H. Mori. (2022). Inner membrane YfgM-PpiD heterodimer acts as a functional unit that associates with the SecY/E/G translocon and promotes protein translocation. J. Biol. Chem. 298: 102572. [Epub: Ahead of Print]
Morel, J.D., A.O. Paatero, J. Wei, J.W. Yewdell, L. Guenin-Macé, D. Van Haver, F. Impens, N. Pietrosemoli, V.O. Paavilainen, and C. Demangel. (2018). Proteomics reveals scope of mycolactone-mediated Sec61 blockade and distinctive stress signature. Mol. Cell Proteomics. [Epub: Ahead of Print]
Mori, H. and K. Ito. (2006). The long α-helix of SecA is important for the ATPase coupling of translocation. J. Biol. Chem. 281: 36249-36256.
Moser M., Nagamori S., Huber M., Tokuda H. and Nishiyama K. (2013). Glycolipozyme MPIase is essential for topology inversion of SecG during preprotein translocation. Proc Natl Acad Sci U S A. 110(24):9734-9.
Müller, M., H.-G. Koch, K. Beck, and U. Schäfer. (2001). Protein traffic in bacteria: Multiple routes from the ribosome to and across the membrane. Prog. Nucleic Acid Res. Mol. Biol. 66: 107-157.
Nguyen, D., R. Stutz, S. Schorr, S. Lang, S. Pfeffer, H.H. Freeze, F. Förster, V. Helms, J. Dudek, and R. Zimmermann. (2018). Proteomics reveals signal peptide features determining the client specificity in human TRAP-dependent ER protein import. Nat Commun 9: 3765.
Nguyen, J.D.M., G.C.A. da Hora, and J.M.J. Swanson. (2023). Mycolactone A vs. B: Does localization or association explain isomer-specific toxicity? bioRxiv.
Niesen, M., M.H. Zimmer, and T.F. Miller. (2020). Dynamics of co-translational membrane protein integration and translocation via the Sec translocon. J. Am. Chem. Soc. [Epub: Ahead of Print]
Nishiyama, K., A. Ikegami, M. Moser, E. Schiltz, H. Tokuda, and M. Müller. (2006). A derivative of lipid A is involved in signal recognition particle/SecYEG-dependent and -independent membrane integrations. J. Biol. Chem. 281: 35667-35676.
O''Keefe, S., M.R. Pool, and S. High. (2021). Membrane protein biogenesis at the ER: the highways and byways. FEBS J. [Epub: Ahead of Print]
Öjemalm, K., T. Higuchi, Y. Jiang, &.#.2.2.0.;. Langel, I. Nilsson, S.H. White, H. Suga, and G. von Heijne. (2011). Apolar surface area determines the efficiency of translocon-mediated membrane-protein integration into the endoplasmic reticulum. Proc. Natl. Acad. Sci. USA 108: E359-364.
Osbourne, A.R., and T.A. Rapoport. (2007). Protein translocation is mediated by oligomers of the SecY complex with one SecY copy forming the channel. Cell 129: 97-110.
Osbourne, A.R., T.A. Rapoport, and B. van den Berg. (2005). Protein translocation by the Sec61/SecY channel. Annu. Rev. Cell. Dev. Bio. 21: 529-550.
Park, E. and T.A. Rapoport. (2011). Preserving the membrane barrier for small molecules during bacterial protein translocation. Nature 473: 239-242.
Park, S.-K., F. Jiang, R.E. Dalbey, and G.J. Phillips. (2002). Functional analysis of the signal recognition particle in Escherichia coli by characterization of a temperature-sensitive ffh mutant. J. Bacteriol. 184: 2642-2653.
Parlitz, R., A. Eitan, G. Stjepanovic, L. Bahari, G. Bange, E. Bibi, and I. Sinning. (2007). Escherichia coli signal recognition particle receptor FtsY contains an essential and autonomous membrane-binding amphipathic helix. J. Biol. Chem. 282: 32176-32184.
Patterson MA., Bandyopadhyay A., Devaraneni PK., Woodward J., Rooney L., Yang Z. and Skach WR. (2015). The Ribosome-Sec61 Translocon Complex Forms a Cytosolically Restricted Environment for Early Polytopic Membrane Protein Folding. J Biol Chem. 290(48):28944-52.
Peluso, P., D. Herschlag, S. Nock, D.M. Freymann, A.E. Johnson, and P. Walker. (2000). Role of 4.5S RNA in assembly of the bacterial signal recognition particle with its receptor. Science 288: 1640-1643.
Petriman, N.A., B. Jauß, A. Hufnagel, L. Franz, I. Sachelaru, F. Drepper, B. Warscheid, and H.G. Koch. (2018). The interaction network of the YidC insertase with the SecYEG translocon, SRP and the SRP receptor FtsY. Sci Rep 8: 578.
Pfeffer, S., J. Dudek, M. Schaffer, B.G. Ng, S. Albert, J.M. Plitzko, W. Baumeister, R. Zimmermann, H.H. Freeze, B.D. Engel, and F. Förster. (2017). Dissecting the molecular organization of the translocon-associated protein complex. Nat Commun 8: 14516.
Possot, O.M., L. Letellier, and A.P. Pugsley. (1997). Energy requirement for pullulanase secretion by the main terminal branch of the general secretory pathway. Mol. Microbiol. 24: 457-464.
Pugsley, A.P. (1993). The complete general secretory pathway in Gram-negative bacteria. Microbiol. Rev. 57: 50-108.
Rapoport, T.A. (2007). Protein translocation across the eukaryotic endoplasmic reticulum and bacterial plasma membranes. Nature 450: 663-669.
Rapoport, T.A., B. Jungnickel, and U. Kutay. (1996). Protein transport across the eukaryotic endoplasmic reticulum and bacterial inner membranes. Annu. Rev. Biochem. 65: 271-303.
Rapoport, T.A., L. Li, and E. Park. (2017). Structural and Mechanistic Insights into Protein Translocation. Annu. Rev. Cell Dev. Biol. [Epub: Ahead of Print]
Rawat, S., L. Zhu, E. Lindner, R.E. Dalbey, and S.H. White. (2015). SecA drives transmembrane insertion of RodZ, an unusual single-span membrane protein. J. Mol. Biol. 427: 1023-1037.
Ren, G., X. Wang, S. Hao, H. Hu, and C.C. Wang. (2007). Translocation of α-synuclein expressed in Escherichia coli. J. Bacteriol. 189: 2777-2786.
Rigel, N.W. and M. Braunstein. (2008). A new twist on an old pathway--accessory Sec [corrected] systems. Mol. Microbiol. 69: 291-302.
Rigel, N.W., H.S. Gibbons, J.R. McCann, J.A. McDonough, S. Kurtz, and M. Braunstein. (2009). The Accessory SecA2 System of Mycobacteria Requires ATP Binding and the Canonical SecA1. J. Biol. Chem. 284: 9927-9936.
Robinson, P.J., J.E. Findlay, and C.A. Woolhead. (2012). Compaction of a prokaryotic signal-anchor transmembrane domain begins within the ribosome tunnel and is stabilized by SRP during targeting. J. Mol. Biol. 423: 600-612.
Robson, A., V.A. Gold, S. Hodson, A.R. Clarke, and I. Collinson. (2009). Energy transduction in protein transport and the ATP hydrolytic cycle of SecA. Proc. Natl. Acad. Sci. USA 106: 5111-5116.
Rosch, J.W., and M.G. Caparon. (2005). The ExPortal: an organelle dedicated to the biogenesis of secreted proteins in Streptococcus pyogenes. Mol. Microbiol. 58: 959-968.
Ryabichko, S., V.M. Ferreira, H. Vitrac, R. Kiyamova, W. Dowhan, and M. Bogdanov. (2020). Cardiolipin is required in vivo for the stability of bacterial translocon and optimal membrane protein translocation and insertion. Sci Rep 10: 6296.
Sachelaru, I., L. Winter, D.G. Knyazev, M. Zimmermann, A. Vogt, R. Kuttner, N. Ollinger, C. Siligan, P. Pohl, and H.G. Koch. (2017). YidC and SecYEG form a heterotetrameric protein translocation channel. Sci Rep 7: 101.
Saier, M.H., Jr., P.K. Werner, and M. Müller. (1989). Insertion of proteins into bacterial membranes: mechanism, characteristics and comparisons with the eucaryotic process. Microbiol. Rev. 53: 333-366.
Salvetti, S., E. Ghelardi, F. Celandroni, M. Ceragioli, F. Giannessi, and S. Senesi. (2007). FlhF, a signal recognition particle-like GTPase, is involved in the regulation of flagellar arrangement, motility behaviour and protein secretion in Bacillus cereus. Microbiology 153: 2541-2552.
Sandkvist, M. (2001). Biology of type II secretion. Molec. Microbiol. 40: 271-283.
Sanganna Gari, R.R., N.C. Frey, C. Mao, L.L. Randall, and G.M. King. (2013). Dynamic structure of the translocon SecYEG in membrane: direct single molecule observations. J. Biol. Chem. 288: 16848-16854.
Santiago-Tirado, F.H., T. Hurtaux, J. Geddes-McAlister, D. Nguyen, V. Helms, T.L. Doering, and K. Römisch. (2023). The ER Protein Translocation Channel Subunit Sbh1 Controls Virulence of Cryptococcus neoformans. mBio 14: e0338422.
Schäfer, U., K. Beck, and M. Müller. (1999). Skp, a molecular chaperone of gram-negative bacteria, is required for the formation of soluble periplasmic intermediates of outer membrane proteins. J. Biol. Chem. 274: 24567-24574.
Schaffitzel, C., M. Oswald, I. Berger, T. Ishikawa, J.P. Abrahams, H.K. Koerten, R.I. Koning, and N. Ban. (2006). Structure of the E. coli signal recognition particle bound to a translating ribosome. Nature 444: 503-506.
Seppälä, S., J.S. Slusky, P. Lloris-Garcerá, M. Rapp, and G. von Heijne. (2010). Control of membrane protein topology by a single C-terminal residue. Science 328: 1698-1700.
Shao, S. (2023). Protein biosynthesis at the ER: finding the right accessories. Mol. Biol. Cell 34: pe1.
Shao, S. and R.S. Hegde. (2011). A flip turn for membrane protein insertion. Cell 146: 13-15.
Shibata, H., T. Kanadome, H. Sugiura, T. Yokoyama, M. Yamamuro, S.E. Moss, and M. Maki. (2015). A new role for annexin A11 in the early secretory pathway via stabilizing Sec31A protein at the endoplasmic reticulum exit sites (ERES). J. Biol. Chem. 290: 4981-4993.
Singhal, R. and D.E. Fernandez. (2017). Sorting of SEC translocase SCY components to different membranes in chloroplasts. J Exp Bot 68: 5029-5043.
Skach, W.R. (2007). The expanding role of the ER translocon in membrane protein folding. J. Cell Biol. 179: 1333-1335.
Smalinskaitė, L. and R.S. Hegde. (2023). The Biogenesis of Multipass Membrane Proteins. Cold Spring Harb Perspect Biol 15:.
Sobakinskaya, E. and F. Müh. (2024). Physical mechanisms of the Sec machinery operation. Phys Chem Chem Phys 26: 27176-27188.
Spiess, M. (2014). Protein Translocation: The Sec61/SecYEG Translocon Caught in the Act. Curr. Biol. 24: R317-319.
Spiess, M., T. Junne, and M. Janoschke. (2019). Membrane Protein Integration and Topogenesis at the ER. Protein J 38: 306-316.
Steinberg, R., A. Origi, A. Natriashvili, P. Sarmah, M. Licheva, P.M. Walker, C. Kraft, S. High, J. Luirink, W.Q. Shi, M. Helmstädter, M.H. Ulbrich, and H.G. Koch. (2020). Posttranslational insertion of small membrane proteins by the bacterial signal recognition particle. PLoS Biol 18: e3000874.
Stengel, K.F., I. Holdermann, P. Cain, C. Robinson, K. Wild, and I. Sinning. (2008). Structural basis for specific substrate recognition by the chloroplast signal recognition particle protein cpSRP43. Science 321: 253-256.
Stirling, C. (1999). Protein targeting to the endoplasmic reticulum in yeast. Microbiology 145: 991-998.
Sugai, R., K. Takemae, H. Tokuda, and K. Nishiyama. (2007). Topology inversion of SecG is essential for cytosolic SecA-dependent stimulation of protein translocation. J. Biol. Chem. 282: 29540-29548.
Sun, S., X. Li, and M. Mariappan. (2023). Signal sequences encode information for protein folding in the endoplasmic reticulum. J. Cell Biol. 222:.
Sundaram, A., M. Yamsek, F. Zhong, Y. Hooda, R.S. Hegde, and R.J. Keenan. (2022). Substrate-driven assembly of a translocon for multipass membrane proteins. Nature 611: 167-172.
Takamatsu, D., B.A. Bensing, and P.M. Sullam. (2004). Genes in the accessory sec locus of Streptococcus gordonii have three functionally distinct effects on the expression of the platelet-binding protein GspB. Mol. Microbiol. 52: 189-203.
Takamatsu, D., B.A. Bensing, and P.M. Sullam. (2005). Two additional components of the accessory Sec system mediating export of the Streptococcus gordonii platelet-binding protein GspB. J. Bacteriol. 187: 3878-3883.
Tan, Y., G.T. Henehan, G.K. Kinsella, and B.J. Ryan. (2022). Extracellular secretion of a cutinase with polyester-degrading potential by E. coli using a novel signal peptide from Amycolatopsis mediterranei. World J Microbiol Biotechnol 38: 60.
Tjalsma H., A. Bolhuis, J.D.H. Jongbloed, S. Bron, and J.M. van Dijl. (2000). Signal peptide-dependent protein transport in Bacillus subtilis: a genome-based survey of the secretome. Microbiol. Mol. Biol. Rev. 64: 515-547.
Trueman, S.F., E.C. Mandon, and R. Gilmore. (2011). Translocation channel gating kinetics balances protein translocation efficiency with signal sequence recognition fidelity. Mol. Biol. Cell 22: 2983-2993.
Tsai, B., C. Rodighiero, W.I. Lencer, and T.A. Rapoport. (2001). Protein disulfide isomerase acts as a redox-dependent chaperone to unfold cholera toxin. Cell 104: 937-948.
Tsukazaki, T., H. Mori, S. Fukai, R. Ishitani, T. Mori, N. Dohmae, A. Perederina, Y. Sugita, D.G. Vassylyev, K. Ito, and O. Nureki. (2008). Conformational transition of Sec machinery inferred from bacterial SecYE structures. Nature 455: 988-991.
Tsukazaki, T., H. Mori, Y. Echizen, R. Ishitani, S. Fukai, T. Tanaka, A. Perederina, D.G. Vassylyev, T. Kohno, A.D. Maturana, K. Ito, and O. Nureki. (2011). Structure and function of a membrane component SecDF that enhances protein export. Nature 474: 235-238.
Ukai, H., H. Matsuzawa, K. Ito, M. Yamada, and A. Nishimura. (1998). ftsE (Ts) affects translocation of K+-pump proteins into the cytoplasmic membrane of Escherichia coli. J. Bacteriol. 180: 3663-3670.
Ulbrandt, N.D., J.A. Newitt, and H.D. Bernstein. (1997). The E. coli signal recognition particle is required for the insertion of a subset of inner membrane proteins. Cell 88: 187-196.
Ulmschneider, M.B., J.P. Ulmschneider, J.A. Freites, G. von Heijne, D.J. Tobias, and S.H. White. (2017). Transmembrane helices containing a charged arginine are thermodynamically stable. Eur Biophys. J. [Epub: Ahead of Print]
Valent, Q.A., P.A. Scotti, S. High, J.-W. L. de Gier, G. von Heijne, G. Lentzen, W. Wintermeyer, B. Oudega, and J. Luirink. (1998). The Escherichia coli SRP and SecB targeting pathways converge at the translocon. EMBO J. 17: 2504-2512.
Van den Berg, B., W.M. Clemons, Jr, I. Collinson, Y. Modis, E. Hartmann, S.C. Harrison, and T.A. Rapoport. (2004). X-ray structure of a protein-conducting channel. Nature 427: 36-44.
van der Laan, M., N. Nouwen, and A.J.M. Driessen. (2004). SecYEG proteoliposomes catalyze the Δψ-dependent membrane insertion of PtsQ. J. Biol. Chem. 279: 1659-1664.
Wakana, Y., S. Takai, K. Nakajima, K. Tani, A. Yamamoto, P. Watson, D.J. Stephens, H.P. Hauri, and M. Tagaya. (2008). Bap31 is an itinerant protein that moves between the peripheral endoplasmic reticulum (ER) and a juxtanuclear compartment related to ER-associated Degradation. Mol. Biol. Cell 19: 1825-1836.
Walter, B., T. Pieta, and D. Schünemann. (2015). Arabidopsis thaliana mutants lacking cpFtsY or cpSRP54 exhibit different defects in photosystem II repair. Front Plant Sci 6: 250.
Wang, S., A. Jomaa, M. Jaskolowski, C.I. Yang, N. Ban, and S.O. Shan. (2019). The molecular mechanism of cotranslational membrane protein recognition and targeting by SecA. Nat Struct Mol Biol 26: 919-929.
Wang, S., C.I. Yang, and S.O. Shan. (2017). SecA mediates cotranslational targeting and translocation of an inner membrane protein. J. Cell Biol. 216: 3639-3653.
Weng, T.H., W. Steinchen, B. Beatrix, O. Berninghausen, T. Becker, G. Bange, J. Cheng, and R. Beckmann. (2020). Architecture of the active post-translational Sec translocon. EMBO. J. e105643. [Epub: Ahead of Print]
Wild, K., K.R. Rosendal, and I. Sinning. (2004). A structural step into the SRP cycle. Mol. Microbiol. 53: 357-363.
Wilkinson, B.M., J.K. Brownsword, C.J. Mousley, and C.J. Stirling. (2010). Sss1p is required to complete protein translocon activation. J. Biol. Chem. 285: 32671-32677.
Wilson, J.D. and C. Barlowe. (2010). Yet1p and Yet3p, the yeast homologs of BAP29 and BAP31, interact with the endoplasmic reticulum translocation apparatus and are required for inositol prototrophy. J. Biol. Chem. 285: 18252-18261.
Wirth, A., M. Jung, C. Bies, M. Frien, J. Tyedmers, R. Zimmermann, and R. Wagner. (2003). The Sec61p complex is a dynamic precursor activated channel. Molec. Cell 12: 261-268.
Wu, X., C. Cabanos, and T.A. Rapoport. (2019). Structure of the post-translational protein translocation machinery of the ER membrane. Nature 566: 136-139.
Xie, K., T. Hessa, S. Seppälä, M. Rapp, G. Heijne, and R.E. Dalbey. (2007). Features of transmembrane segments that promote the lateral release from the translocase into the lipid phase. Biochemistry. 46: 15153-15161.
Ye, Y., Y. Shibata, C. Yun, D. Ron, and T.A. Rapoport. (2004). A membrane protein complex mediates retro-translocation from the ER lumen into the cytosol. Nature 429: 841-847.
Zimmer J. and Rapoport TA. (2009). Conformational flexibility and peptide interaction of the translocation ATPase SecA. J Mol Biol. 394(4):606-12.
Zimmermann, R., S. Eyrisch, M. Ahmad, and V. Helms. (2011). Protein translocation across the ER membrane. Biochim. Biophys. Acta. 1808: 912-924.
Łapińska, U., G. Glover, Z. Kahveci, N.A.T. Irwin, D.S. Milner, M. Tourte, S.V. Albers, A.E. Santoro, T.A. Richards, and S. Pagliara. (2023). Systematic comparison of unilamellar vesicles reveals that archaeal core lipid membranes are more permeable than bacterial membranes. PLoS Biol 21: e3002048.